MNXR171455: reaction in the MetaNetX namespace

Reaction: N(6)-methyl-L-lysyl(9)-[histone H3] (MNXM1091104) + 2-oxoglutarate (MNXM1368744) + O2 (MNXM735438) = L-lysyl(9)-[histone H3] (MNXM1091107) + formaldehyde (MNXM1364673) + CO2 (MNXM13) + succinate (MNXM25)
Not balanced or not checked.
Compounds:
- N(6)-methyl-L-lysyl(9)-[histone H3] (MNXM1091104; rheaG:15542)
- 2-oxoglutarate (MNXM1368744; chebi:16810), C5H4O5, charge -2, SMILES O=C([O-])CCC(=O)C(=O)[O-]
- O2 (MNXM735438; chebi:15379), O2, charge 0, SMILES O=O
- L-lysyl(9)-[histone H3] (MNXM1091107; rheaG:15546)
- formaldehyde (MNXM1364673; chebi:16842), CH2O, charge 0, SMILES [H]C([H])=O
- CO2 (MNXM13; chebi:16526), CO2, charge 0, SMILES O=C=O
- succinate (MNXM25; chebi:30031), C4H4O4, charge -2, SMILES O=C([O-])CCC(=O)[O-]

The same reaction in each source database:
- Rhea 60196: N(6)-methyl-L-lysyl(9)-[histone H3] + 2-oxoglutarate + O2 = L-lysyl(9)-[histone H3] + formaldehyde + succinate + CO2
